Relations of Homo sapiens CSNK1A1 in PhosphoSitePlus, through Pathway Commons

CSNK1A1 changes the state of APC [PMID 9312064, 9482734, 10023673, 10421629, 10488109, 10581160 and 12 more]; CTNNB1 [PMID 9065402, 9312064, 9482734, 10023673, 10421629, 10488109 and 56 more]; YWHAQ [PMID 9360956, 11980723, 16045749, 18669648, 18691976, 19369195 and 12 more]; YWHAZ [PMID 9360956, 11980723, 14613942, 15119949, 16045749, 18452278 and 12 more].
CSNK1A1 controls phosphorylation of AGO2 [PMID 18452278, 21983960, 23186163, 23312004, 28114302, 34039517 and 1 more]; APC [PMID 12628243, 17910481]; ATF1 [PMID 8414969, 8600455, 18452278, 20730097, 24275569]; ATM [PMID 37075701]; BACE1 [PMID 11278841, 11860271, 15615712, 23312004, 24305806, 28946017 and 1 more]; BHLHE40 [PMID 25202122]; BID [PMID 24767991, 36202990]; CARD11 [PMID 19118383, 26551667]; CBX4 [PMID 19276368, 32111827]; CDC25A [PMID 14603323, 14681206, 14752276, 15798217, 19734889, 20348946]; CDH1 [PMID 17353278, 22770219, 35115926]; CDK5 [PMID 9038181, 10500146, 16651438, 19276087]; CREB1 [PMID 8552098, 15073328, 17209043, 17525332, 19336000, 20730097 and 4 more]; CTNNB1 [PMID 9065402, 9312064, 9482734, 10023673, 10488109, 11955436 and 48 more]; CTNND1 [PMID 15684660, 17081983, 17494752, 18212344, 18220336, 18578522 and 45 more]; CTPS2 [PMID 18669648, 19413330, 19415658, 19651622, 20068231, 20071362 and 23 more]; DEPTOR [PMID 19446321, 22017875, 22017876, 22017877, 27251275, 35216969]; ECE1 [PMID 12244060, 19651622, 21712546, 21983960, 22496350, 22617229 and 5 more]; EIF6 [PMID 18452278, 21084295]; ERG [PMID 26344095, 26344096]; FADD [PMID 10640736, 12702765, 12954630, 15001534, 15906275, 16061179 and 17 more]; FOXG1 [PMID 17435750]; FOXO1 [PMID 11980723, 14664696, 20110348, 21983960]; FOXO4 [PMID 28945225]; GJA1 [PMID 17629739, 18578522, 21983960, 22617229, 23828237, 24782546 and 1 more].
CSNK1A1 controls phosphorylation of HNRNPC [PMID 12564933, 15302935, 15687492, 16807684, 17081983, 17287340 and 55 more]; HSP90AA1 [PMID 22824801, 27251275]; HSP90AB1 [PMID 18669648, 21983960, 22824801, 22828320, 23749302, 24667141 and 4 more]; HSPA1A [PMID 19764811, 20068231, 21659604, 22824801, 23911959, 24275569 and 4 more]; IFNAR1 [PMID 15337770, 16551269, 19948722, 21666722, 21695243, 21865166 and 2 more]; JADE1 [PMID 25100726]; KCNIP3 [PMID 12837631]; KDM1A [PMID 27501329]; LGALS3 [PMID 8253806, 10961987, 11724777, 15121858, 18302943, 24269589 and 1 more]; LRP6 [PMID 14731402, 16341017, 16890161, 18772438, 20303298, 21237163 and 27 more]; MALT1 [PMID 31644910]; MDM4 [PMID 16024788, 23028042, 27114532, 31462704]; MYC [PMID 2663470, 11018017, 21712546, 22025562, 23749302, 25159151 and 3 more]; NFAT5 [PMID 18411282]; NFATC3 [PMID 9630228, 23749302]; NLRP3 [PMID 34615873]; NR3C2 [PMID 34847273]; OSBP2 [PMID 23186163, 23749302, 30925160]; PHLPP1 [PMID 19797085]; PRKN [PMID 15557340, 23256036, 26148234, 26387737, 35256949]; RAPGEF2 [PMID 24290981]; RELA [PMID 21712546, 23749302, 26082493]; RHOB [PMID 18590726, 27503856]; RORA [PMID 30025153, 32686824, 34157297]; SLC4A1 [PMID 1998697, 9108423].
CSNK1A1 controls phosphorylation of SNCA [PMID 10617630, 10852916, 11813001, 12505616, 14579119, 14645218 and 87 more]; SQSTM1 [PMID 24886973, 25505069, 27245349, 27846364, 28537904, 28846113 and 20 more]; SRPK2 [PMID 16964243, 18669648, 18691976, 19413330, 19651622, 19690332 and 23 more]; TARDBP [PMID 18546284, 18656473, 19111550, 19125255, 19164285, 19235466 and 64 more]; TIAM1 [PMID 25124033]; TP53 [PMID 1406679, 8327466, 9363941, 9744860, 9925639, 10202145 and 145 more]; TUT1 [PMID 19651622, 22424773, 23186163, 23749302, 25850435, 26138484 and 1 more]; UVRAG [PMID 25533187, 30686098]; VHL [PMID 16847331, 20637892, 23785518]; YBX1 [PMID 16674116, 17081983, 18452278, 18669648, 19413330, 19651622 and 38 more]; YWHAQ [PMID 9360956, 16045749, 18669648, 18691976, 19369195, 19415658 and 11 more]; YWHAZ [PMID 9360956, 14613942, 15119949, 16045749, 18452278, 18559254 and 11 more]; ZRANB1 [PMID 22617229, 30686098].
CSNK1A1 has its phosphorylation controlled by PRKACA [PMID 19860830].